Curated chemical-gene interactions, Comparative Toxicogenomics Database
Organism: Prodiamesa olivacea

The compound results in decreased expression of mRNA:
- CAT, CYP4G15 (PMID 32861021)

Compound: butylbenzyl phthalate (MeSH C027561)
